Ortholog: actin filament associated protein 1
KEGG ortholog K18616
Symbol: AFAP1

## Functional classification
* KEGG Orthology (KO) > Brite Hierarchies > Protein families: signaling and cellular processes > Cytoskeleton proteins
* Cytoskeleton proteins > Eukaryotic cytoskeleton proteins > Actin filaments / Microfilaments > Actin-binding proteins > Cross-linking proteins

## Genes in model organisms
* Homo sapiens (human): AFAP1
* Mus musculus (house mouse): Afap1
* Rattus norvegicus (rat): Afap1
* Danio rerio (zebrafish): afap1

## References
* Baisden JM et al. The actin filament-associated protein AFAP-110 is an adaptor protein that modulates changes in actin filament integrity. Oncogene 20:6435-47 (2001) doi:10.1038/sj.onc.1204784
